EC 3.4.21.108: HtrA2 peptidase (BRENDA) (part 7 of 7)
Reaction: cleavage of non-polar aliphatic amino-acids at the P1 position, with a preference for Val, Ile and Met. At the P2 and P3 positions, Arg is selected most strongly with a secondary preference for other hydrophilic residues

Application:
- a role for Omi-mediated processing of WTS in negative regulation of cell cycle progression at interphase. Omi protease is not necessarily required for cell death; Mus musculus, Homo sapiens, synthetic construct [Kuninaka 2007]
- simple and rapid strategy for molecular cloning using a gel-free and antibiotic selection method, which allows for the complete elimination of DNA extraction by gel electrophoresis, and thus has several advantages over gel-based cloning methods, including a cloning efficiency that is approximately 10times higher due to the prevention of ethidium bromide ultraviolet-induced DNA damage and contamination with ligase inhibitors, the amount of plasmid DNA required is approximately five times less, and cloning time is several hours less; Mus musculus [Kim 2008]
- the bacterial protein quality control factor DegP is allosterically regulated by model peptides mimicking cellular stress signals. Strategy for the development of antimicrobials; Bacteria [Meltzer 2008]
- medicine (HtrA2 is linked to Parkinsons disease); Drosophila melanogaster [Tain 2009]
- medicine (HtrA2 is linked to cancer and neurodegeneration, like Alzheimers disease, Parkinsons disease, Huntingtons disease, and brain, kidney and myocardial ischemia, reperfusion); Homo sapiens [Bhuiyan 2009]
- medicine (HtrA2 is regulated by Parkinson's disease-associated kinase PINK1. HtrA2 interacts with PINK1 and that both are components of the same stress-sensing pathway); Homo sapiens [Plun-Favreau 2007]
- medicine (HtrA2 knockout mice display features characteristic of a Parkinson syndrome, deletion of HtrA2 results in increased susceptibility to cell death stimuli, Smac/DIABOLO can compensate for the removal of HtrA2 in terms of neutralizing inhibitor of apoptosis proteins); Mus musculus [Martins 2004]
- medicine (HtrA2 under several different stress conditions induces cleavage of vimentin in wild-type as well as SH-SY5Y cells transfected with amyloid precursor protein with the Alzheimer disease-associated Swedish mutation. After stress treatment, inhibition of HtrA2 protease activity by the specific inhibitor, Ucf-101, reduces the cleavage of vimentin in wild-type cells); Homo sapiens [Lucotte 2015]
- medicine (HtrA2-mediated proteolysis of WT1 may directly contribute to the effect of cytotoxic drugs warrants); Homo sapiens [Chien 2010]
- medicine (HtrA2/Omi is associated with the pathogenesis of amyotrophic lateral sclerosis); Homo sapiens [Kawamoto 2010]
- medicine (Omi/HtrA2 is involved in neuronal cell death following focal cerebral ischemia/reperfusion. Blocking the proteolytic activity of Omi/HtrA2 with specific inhibitors, such as the ucf-101, may be a way to afford neuroprotection and minimize cellular damage in cerebral ischemia/reperfusion); Rattus norvegicus [Althaus 2007]
- medicine (amyloid beta, a pivotal factor implicated in the pathogenesis of Alzheimer´s disease interacts with HtrA2/Omi); Homo sapiens [Park 2004]
- medicine (critical role of HtrA2 in a cytokine-induced cell death response. Inhibition by a viral protein); Homo sapiens [Ma 2007]
- medicine (heterozygous G399S mutation in Parkinson's disease patients, which is absent in healthy controls, a A141S polymorphism is associated with Parkinson's disease, both mutations result in defective activation of Omi/HtrA2 and mitochondrial dysfunction associated with altered mitochondrial morphology); Homo sapiens [Strauss 2005]
- medicine (involvement of HtrA2 in the etiology of Alzheimer's disease); Homo sapiens [Liu 2005b]
- medicine (link between HtrA2/Omi and Parkinsons disease or Alzheimers disease); Homo sapiens [Vande Walle 2008]
- medicine (loss of HtrA2 function might contribute to the activation of a stress response of mitochondrial origin in the brain that promotes neurodegeneration); Mus musculus [Moisoi 2009]
- medicine (mutations in the OMI/HTRA2 gene are linked to Parkinsons disease); Drosophila melanogaster [Yun 2008]
- medicine (mutations of the OMI/HTRA2 gene are linked to Parkinsons disease); Homo sapiens [Simon-Sanchez 2008, Bogaerts 2008]
- medicine (myocardial ischemia/reperfusion significantly increases cytosolic Omi/HtrA2 content and markedly increases apoptosis, ucf-101 can inhibit apoptosis); Mus musculus [Liu 2005a]
- medicine (protease activity of HtrA2 is essential for the production of C161. Processing of amyloid precursor protein into C161 by HtrA2 is a natural event occurring under normal physiological conditions. Direct cleavage of mitochondrial beta-amyloid precursor protein by HtrA2 may prevent mitochondrial dysfunction caused by accumulation of amyloid precursor protein. Regulation of HtrA2 protease activity may be a therapeutic target in Alzheimer disease); Homo sapiens [Park 2006]
- medicine (role for HtrA2/Omi in apoptosis); Mus musculus [Vande Walle 2008]
- medicine (the function of Omi/HtrA2 is linked to selective vulnerability of striatal neurons in Huntingtons disease); Mus musculus, Homo sapiens, Rattus norvegicus [Inagaki 2008]
- medicine (the identification of the role of HtrA2 in neurodegeneration will lead to an improved understanding of the pathogenesis of Parkinsons disease); Homo sapiens [Plun-Favreau 2008]
- medicine (the relation between p73 and HtrA2 may help to understand the behavior of the p73 protein in the responses of cancer cells to chemotherapy); Homo sapiens [Marabese 2008]
- medicine (the study does not support a role of HtrA2 variants in the pathogenesis of Parkinsons disease); Homo sapiens [Ross 2008]
- medicine (therapeutic interventions that inhibit HtrA2 expression, translocation, or protease activity may provide attractive therapeutics in the treatment of cardiovascular diseases); Homo sapiens [Bhuiyan 2008]
- medicine (therapeutic interventions that inhibit HtrA2/Omi expression, translocation, or protease activity may represent novel therapeutic strategies for retinal pigment epithelial cells and retinal pigment epithelial cells-related diseases); Mus musculus [Ding 2009]
- medicine (transfecting cells with siRNA molecules against Omi effectively eliminate Omi/HtrA2 protein expression); Rattus norvegicus [Liu 2005a]
- medicine (way to limit renal injury by specifically inhibiting its proteolytic activity); Mus musculus, Homo sapiens [Cilenti 2005]

Names used:
- DegP; Bacteria [Meltzer 2008]
- dOmi/HtrA2 (two isoforms, dOmi-L, dOmi-S); Drosophila melanogaster [Khan 2008]
- high temperature requirement A serine protease; Homo sapiens [Murwantoko 2004]
- high temperature requirement A2; Drosophila melanogaster, Homo sapiens [Tain 2009, Bhuiyan 2009, Bogaerts 2008]
- high temperature requirement A2 protease; Mus musculus, Homo sapiens [Park 2011, Chien 2010]
- high temperature requirement A2 serine protease; Homo sapiens [Bhuiyan 2008]
- high temperature requirement protease A2; Homo sapiens, Sus scrofa [Parui 2022, Schmelter 2021]
- high temperature requirement protein A2; Mus musculus, Homo sapiens [Kieper 2010, Hartkamp 2010, Essafi 2010, Vande Walle 2010]
- high-temperature requirement A2; Homo sapiens, Mus musculus, Plasmodium falciparum [Natu 2024, Nam 2023, Chaganti 2019, Kummari 2021, Hammer 2022, Singh 2022, Chung 2020]
- high-temperature requirement factor A2; Mus musculus [Li 2010]
- HtrA protease; Bacteria [Meltzer 2008]
- HtrA/DegP; Escherichia coli [Vande Walle 2008]
- HtrA2; Mus musculus, Homo sapiens, synthetic construct, Mesocricetus auratus, Drosophila melanogaster, Sus scrofa, Plasmodium falciparum [Gray 2000, Suzuki 2001, Sekine 2005, Zhang 2004, Nam 2006, Park 2006, Kuninaka 2007, Zurawa-Janicka 2008, Plun-Favreau 2008, Bhuiyan 2008, Marabese 2008, Tain 2009, Narkiewicz 2008, Bogaerts 2008, Han 2008, Chao 2008, Park 2009, Kieper 2010, Kooistra 2009, Narkiewicz 2009, Li 2010, Park 2011, Chien 2010, Wysocka 2015a, Wysocka 2015b]
- HtrA2; further papers [Merski 2017, Natu 2024, Parui 2022, Nam 2023, Chaganti 2019, Kummari 2021, Schmelter 2021, Hammer 2022, Singh 2022, Chung 2020]
- HtrA2 protease; Homo sapiens [Zhang 2004]
- HtrA2 serine protease; Mus musculus, Homo sapiens, Mesocricetus auratus [Kim 2008, Park 2006, Zurawa-Janicka 2008, Bhuiyan 2008, Moisoi 2009]
- HtrA2(Omi); Homo sapiens [Zurawa-Janicka 2013]
- HtrA2/Omi; Mus musculus, Mammalia, Homo sapiens, Rattus norvegicus, Sus scrofa, Bos taurus, Drosophila melanogaster, Canis lupus familiaris, Bacillus sp. (in: Bacteria), Macaca mulatta, Clostridium sp., Mesorhizobium loti, Plasmodium falciparum [Vaux 2003, Yang 2003, Martins 2002, Verhagen 2002, Cilenti 2003, Martins 2003, Li 2002, Jones 2003, Savopoulos 2000, Murwantoko 2004, Seong 2004a, Liu 2005b, Martins 2004, Park 2004, Seong 2004b, Vande Walle 2008, Yang 2007, Bhuiyan 2008, Tain 2009, McCormick 2008, Ding 2009, Hartkamp 2010, Kawamoto 2010, Essafi 2010, Vande Walle 2010]
- HtrA2/Omi; further papers [Sosna 2013, Luo 2012, Singh 2022, Chung 2020]
- HtrA2/Omi serine protease; Homo sapiens [Seong 2004b]
- Nma11p; Saccharomyces cerevisiae [Walter 2006]
- Omi; Homo sapiens, Mus musculus, synthetic construct, Mesocricetus auratus [Faccio 2000, Hegde 2002, Martins 2002, Srinivasula 2003, Park 2006, Plun-Favreau 2007, Kuninaka 2007, Zurawa-Janicka 2008, Moisoi 2009, Narkiewicz 2008, Bogaerts 2008, Chao 2008, Kieper 2010, Li 2010]
- Omi protease; Mus musculus, Homo sapiens, synthetic construct [Kuninaka 2007]
- Omi/HtrA2; Homo sapiens, Mus musculus, Rattus norvegicus, synthetic construct, Drosophila melanogaster [Suzuki 2004, Blink 2004, Liu 2005a, Hong 2006, Strauss 2005, Gupta 2004, Trencia 2004, Althaus 2007, Kuninaka 2007, Khan 2008, Inagaki 2008, Simon-Sanchez 2008, Yun 2008, Ross 2008, Su 2009, Kieper 2010, Wang 2009, Liu 2010, Hu 2019]
- Omi/HtrA2 protease; Mus musculus, Homo sapiens, Chlorocebus aethiops [Cilenti 2005, Krick 2008, Balakrishnan 2009]
- Omi/HtrA2 serine protease; Drosophila melanogaster [Khan 2008]
- pro-apoptotic serine protease; Saccharomyces cerevisiae [Walter 2006]
- S01.278 (Merops ID); Mammalia [Cilenti 2003]
- serine protease; Mus musculus, Homo sapiens, Rattus norvegicus, Sus scrofa, Bos taurus, Drosophila melanogaster [Cilenti 2005, Suzuki 2004, Blink 2004, Nam 2006, Hong 2006, Seong 2004a, Gupta 2004, Trencia 2004, Martins 2004, Park 2004, Marabese 2008, Narkiewicz 2008, Simon-Sanchez 2008, Yun 2008, Ross 2008, McCormick 2008]
- serine protease HtrA2; Mus musculus, Homo sapiens, Chlorocebus aethiops [Plun-Favreau 2007, Ma 2007, Bogaerts 2008, Krick 2008]
- serine protease HtrA2/Omi; Drosophila melanogaster, Mus musculus, Homo sapiens, Rattus norvegicus, Bos taurus, Canis lupus familiaris, Bacillus sp. (in: Bacteria), Macaca mulatta, Clostridium sp., Mesorhizobium loti [Vande Walle 2008, Yang 2007, Bhuiyan 2009]
- serine protease Omi/HtrA2; Rattus norvegicus, Mus musculus, Homo sapiens, synthetic construct [Althaus 2007, Kuninaka 2007]

References:
[Vaux 2003] Vaux, D.L.; Silke, J. Mammalian mitochondrial IAP binding proteins (2003), Biochem. Biophys. Res. Commun., 304, 499-504.
[Gray 2000] Gray, C.W.; Ward, R.V.; Karran, E.; Turconi, S.; Rowles, A.; Viglienghi, D.; Southan, C.; Barton, A.; Fantom, K.G.; West, A.; Savopoulos, J.; Hassan, N.J.; Clinkenbeard, H.; Hanning, C.; Amegadzie, B.; Davis, J.B.; Dingwall, C.; Livi, G.P.; Creasy, C.L. Characterization of human HtrA2, a novel serine protease involved in the mammalian cellular stress response (2000), Eur. J. Biochem., 267, 5699-5710.
[Yang 2003] Yang, Q.H.; Church-Hajduk, R.; Ren, J.; Newton, M.L.; Du, C. Omi/HtrA2 catalytic cleavage of inhibitor of apoptosis (IAP) irreversibly inactivates IAPs and facilitates caspase activity in apoptosis (2003), Genes Dev., 17, 1487-1496.
[Faccio 2000] Faccio, L.; Fusco, C.; Chen, A.; Martinotti, S.; Bonventre, J.V.; Zervos, A.S. Characterization of a novel human serine protease that has extensive homology to bacterial heat shock endoprotease HtrA and is regulated by kidney ischemia (2000), J. Biol. Chem., 275, 2581-2588.
[Hegde 2002] Hegde, R.; Srinivasula, S.M.; Zhang, Z.; Wassell, R.; Mukattash, R.; Cilenti, L.; DuBois, G.; Lazebnik, Y.; Zervos, A.S.; Fernandes-Alnemri, T.; Alnemri, E.S. Identification of Omi/HtrA2 as a mitochondrial apoptotic serine protease that disrupts inhibitor of apoptosis protein-caspase interaction (2002), J. Biol. Chem., 277, 432-438.
[Martins 2002] Martins, L.M.; Iaccarino, I.; Tenev, T.; Gschmeissner, S.; Totty, N.F.; Lemoine, N.R.; Savopoulos, J.; Gray, C.W.; Creasy, C.L.; Dingwall, C.; Downward, J. The serine protease Omi/HtrA2 regulates apoptosis by binding XIAP through a reaper-like motif (2002), J. Biol. Chem., 277, 439-444.
[Verhagen 2002] Verhagen, A.M.; Silke, J.; Ekert, P.G.; Pakusch, M.; Kaufmann, H.; Connolly, L.M.; Day, C.L.; Tikoo, A.; Burke, R.; Wrobel, C.; Moritz, R.L.; Simpson, R.J.; Vaux, D.L. HtrA2 promotes cell death through its serine protease activity and its ability to antagonize inhibitor of apoptosis proteins (2002), J. Biol. Chem., 277, 445-454.
[Cilenti 2003] Cilenti, L.; Lee, Y.; Hess, S.; Srinivasula, S.; Park, K.M.; Junqueira, D.; Davis, H.; Bonventre, J.V.; Alnemri, E.S.; Zervos, A.S. Characterization of a novel and specific inhibitor for the pro-apoptotic protease Omi/HtrA2 (2003), J. Biol. Chem., 278, 11489-11494.
[Srinivasula 2003] Srinivasula, S.M.; Gupta, S.; Datta, P.; Zhang, Z.; Hegde, R.; Cheong, N.; Fernandes-Alnemri, T.; Alnemri, E.S. Inhibitor of apoptosis proteins are substrates for the mitochondrial serine protease Omi/HtrA2 (2003), J. Biol. Chem., 278, 31469-31472.
[Martins 2003] Martins, L.M.; Turk, B.E.; Cowling, V.; Borg, A.; Jarrell, E.T.; Cantley, L.C.; Downward, J. Binding specificity and regulation of the serine protease and PDZ domains of HtrA2/Omi (2003), J. Biol. Chem., 278, 49417-49427.
[Suzuki 2001] Suzuki, Y.; Imai, Y.; Nakayama, H.; Takahashi, K.; Takio, K.; Takahashi, R. A serine protease, HtrA2, is released from the mitochondria and interacts with XIAP, inducing cell death (2001), Mol. Cell, 8, 613-621.
[Li 2002] Li, W.; Srinivasula, S.M.; Chai, J.; Li, P.; Wu, J.W.; Zhang, Z.; Alnemri, E.S.; Shi, Y. Structural insights into the pro-apoptotic function of mitochondrial serine protease HtrA2/Omi (2002), Nat. Struct. Biol., 9, 436-441.
[Jones 2003] Jones, J.M.; Datta, P.; Srinivasula, S.M.; Ji, W.; Gupta, S.; Zhang, Z.; Davies, E.; Hajnoczky, G.; Saunders, T.L.; Van Keuren, M.L.; Fernandes-Alnemri, T.; Meisler, M.H.; Alnemri, E.S. Loss of Omi mitochondrial protease activity causes the neuromuscular disorder of mnd2 mutant mice (2003), Nature, 425, 721-727.
[Savopoulos 2000] Savopoulos, J.W.; Carter, P.S.; Turconi, S.; Pettman, G.R.; Karran, E.H.; Gray, C.W.; Ward, R.V.; Jenkins, O.; Creasy, C.L. Expression, purification, and functional analysis of the human serine protease HtrA2 (2000), Protein Expr. Purif., 19, 227-234.
[Cilenti 2005] Cilenti, L.; Kyrizis, G.A.; Soundarapandian, M.M.; Stratico, V.; Yerkes, A.; Park, K.M.; Sheridan, A.M.; Alnemri, E.S.; Bonventre, J.V.; Zervos, A.S. Omi/HtrA2 protease mediates cisplatin-induced cell death in renal cells (2005), Am. J. Physiol. Renal Physiol., 288, F371-F379.
[Sekine 2005] Sekine, K.; Hao, Y.; Suzuki, Y.; Takahashi, R.; Tsuruo, T.; Naito, M. HtrA2 cleaves Apollon and induces cell death by IAP-binding motif in Apollon-deficient cells (2005), Biochem. Biophys. Res. Commun., 330, 279-285.
[Murwantoko 2004] Murwantoko, C.; Yano, M.; Ueta, Y.; Murasaki, A.; Kanda, H.; Oka, C.; Kawaichi, M. Binding of proteins to the PDZ domain regulates proteolytic activity of HtrA1 serine protease (2004), Biochem. J., 381, 895-904.
[Zhang 2004] Zhang, X.; Chang, Z Temperature dependent protease activity and structural properties of human HtrA2 protease (2004), Biochemistry (Moscow), 69, 687-692.
[Suzuki 2004] Suzuki, Y.; Takahashi-Niki, K.; Akagi, T.; Hashikawa, T.; Takahashi, R. Mitochondrial protease Omi/HtrA2 enhances caspase activation through multiple pathways (2004), Cell Death Differ., 11, 208-216.
[Blink 2004] Blink, E.; Maianski, N.A.; Alnemri, E.S.; Zervos, A.S.; Roos, D.; Kuijpers, T.W. Intramitochondrial serine protease activity of Omi/HtrA2 is required for caspase-independent cell death of human neutrophils (2004), Cell Death Differ., 11, 937-939.
[Liu 2005a] Liu, H.R.; Gao, E.; Hu, A.; Tao, L.; Qu, Y.; Most, P.; Koch, W.J.; Christopher, T.A.; Lopez, B.L.; Alnemri, E.S.; Zervos, A.S.; Ma, X.L. Role of Omi/HtrA2 in apoptotic cell death after myocardial ischemia and reperfusion (2005), Circulation, 111, 90-96.
[Nam 2006] Nam, M.K.; Seong, Y.M.; Park, H.J.; Choi, J.Y.; Kang, S.; Rhim, H. The homotrimeric structure of HtrA2 is indispensable for executing its serine protease activity (2006), Exp. Mol. Med., 38, 26-43.
[Hong 2006] Hong, S.K.; Cha, M.K.; Kim, I.H. Specific protein interaction of human Pag with Omi/HtrA2 and the activation of the protease activity of Omi/HtrA2 (2006), Free Radic. Biol. Med., 40, 275-284.
[Strauss 2005] Strauss, K.M.; Martins, L.M.; Plun-Favreau, H.; Marx, F.P.; Kautzmann, S.; Berg, D.; Gasser, T.; Wszolek, Z.; Mueller, T.; Bornemann, A.; Wolburg, H.; Downward, J.; Riess, O.; Schulz, J.B.; Krueger, R. Loss of function mutations in the gene encoding Omi/HtrA2 in Parkinson's disease (2005), Hum. Mol. Genet., 14, 2099-2111.
[Seong 2004a] Seong, Y.M.; Choi, J.Y.; Park, H.J.; Kim, K.J.; Ahn, S.G.; Seong, G.H.; Kim, I.K.; Kang, S.; Rhim, H. Autocatalytic processing of HtrA2/Omi is essential for induction of caspase-dependent cell death through antagonizing XIAP (2004), J. Biol. Chem., 279, 37588-37596.
[Gupta 2004] Gupta, S.; Singh, R.; Datta, P.; Zhang, Z.; Orr, C.; Lu, Z.; Dubois, G.; Zervos, A.S.; Meisler, M.H.; Srinivasula, S.M.; Fernandes-Alnemri, T.; Alnemri, E.S. The C-terminal tail of presenelin regulates Omi/HtrA2 protease activity (2004), J. Biol. Chem., 279, 45844-45854.
[Trencia 2004] Trencia, A.; Fiory, F.; Maitan, M.A.; Vito, P.; Barbagallo, A.P.; Perfetti, A.; Miele, C.; Ungaro, P.; Oriente, F.; Cilenti, L.; Zervos, A.S.; Formisano, P.; Beguinot, F. Omi/HtrA2 promotes cell death by binding and degrading the anti-apoptotic protein ped/pea-15 (2004), J. Biol. Chem., 279, 46566-46572.
[Walter 2006] Walter, D.; Wissing, S.; Madeo, F.; Fahrenkrog, B. The inhibitor-of-apoptosis protein Bir1p protects against apoptosis in S. cerevisiae and is a substrate for the yeast homologue of Omi/HtrA2 (2006), J. Cell Sci., 119, 1843-1851.
[Liu 2005b] Liu, M.L.; Liu, M.J.; Kim, J.M.; Kim, H.J.; Kim, J.H.; Hong, S.T. HtrA2 interacts with A beta peptide but does not directly alter its production or degradation (2005), Mol. Cell, 20, 83-89.
[Martins 2004] Martins, L.M.; Morrison, A.; Klupsch, K.; Fedele, V.; Moisoi, N.; Teismann, P.; Abuin, A.; Grau, E.; Geppert, M.; Livi, G.P.; Creasy, C.L.; Martin, A.; Hargreaves, I.; Heales, S.J.; Okada, H.; Brandner, S.; Schulz, J.B.; Mak, T.; Downward, J. Neuroprotective role of the Reaper-related serine protease HtrA2/Omi revealed by targeted deletion in mice (2004), Mol. Cell. Biol., 24, 9848-9862.
[Park 2004] Park, H.J.; Seong, Y.M.; Choi, J.Y.; Kang, S.; Rhim, H. Alzheimer's disease-associated amyloid beta interacts with the human serine protease HtrA2/Omi (2004), Neurosci. Lett., 357, 63-67.
[Seong 2004b] Seong, Y.M.; Park, H.J.; Seong, G.H.; Choi, J.Y.; Yoon, S.J.; Min, B.R.; Kang, S.; Rhim, H. N-terminal truncation circumvents proteolytic degradation of the human HtrA2/Omi serine protease in Escherichia coli: rapid purification of a proteolytically active HtrA2/Omi (2004), Protein Expr. Purif., 33, 200-208.
[Meltzer 2008] Meltzer, M.; Hasenbein, S.; Hauske, P.; Kucz, N.; Merdanovic, M.; Grau, S.; Beil, A.; Jones, D.; Krojer, T.; Clausen, T.; Ehrmann, M.; Kaiser, M. Allosteric activation of HtrA protease DegP by stress signals during bacterial protein quality control (2008), Angew. Chem. Int. Ed. Engl., 47, 1332-1334.
[Kim 2008] Kim, G.Y.; Nam, M.K.; Kim, S.S.; Kim, H.Y.; Lee, S.K.; Rhim, H. A simple and rapid strategy for the molecular cloning and monitoring of mouse HtrA2 serine protease (2008), Biotechnol. Lett., 30, 397-403.
[Vande Walle 2008] Vande Walle, L.; Lamkanfi, M.; Vandenabeele, P. The mitochondrial serine protease HtrA2/Omi: an overview (2008), Cell Death Differ., 15, 453-460.
[Park 2006] Park, H.J.; Kim, S.S.; Seong, Y.M.; Kim, K.H.; Goo, H.G.; Yoon, E.J.; Min, d.o..S.; Kang, S.; Rhim, H. Beta-amyloid precursor protein is a direct cleavage target of HtrA2 serine protease. Implications for the physiological function of HtrA2 in the mitochondria (2006), J. Biol. Chem., 281, 34277-34287.
[Yang 2007] Yang, L.; Sun, M.; Sun, X.M.; Cheng, G.Z.; Nicosia, S.V.; Cheng, J.Q. Akt attenuation of the serine protease activity of HtrA2/Omi through phosphorylation of serine 212 (2007), J. Biol. Chem., 282, 10981-10987.
[Plun-Favreau 2007] Plun-Favreau, H.; Klupsch, K.; Moisoi, N.; Gandhi, S.; Kjaer, S.; Frith, D.; Harvey, K.; Deas, E.; Harvey, R.J.; McDonald, N.; Wood, N.W.; Martins, L.M.; Downward, J. The mitochondrial protease HtrA2 is regulated by Parkinsons disease-associated kinase PINK1 (2007), Nat. Cell Biol., 9, 1243-1252.
[Althaus 2007] Althaus, J.; Siegelin, M.D.; Dehghani, F.; Cilenti, L.; Zervos, A.S.; Rami, A. The serine protease Omi/HtrA2 is involved in XIAP cleavage and in neuronal cell death following focal cerebral ischemia/reperfusion (2007), Neurochem. Int., 50, 172-180.
[Kuninaka 2007] Kuninaka, S.; Iida, S.I.; Hara, T.; Nomura, M.; Naoe, H.; Morisaki, T.; Nitta, M.; Arima, Y.; Mimori, T.; Yonehara, S.; Saya, H. Serine protease Omi/HtrA2 targets WARTS kinase to control cell proliferation (2007), Oncogene, 26, 2395-2406.
[Ma 2007] Ma, X.; Kalakonda, S.; Srinivasula, S.M.; Reddy, S.P.; Platanias, L.C.; Kalvakolanu, D.V. GRIM-19 associates with the serine protease HtrA2 for promoting cell death (2007), Oncogene, 26, 4842-4849.
[Zurawa-Janicka 2008] Zurawa-Janicka, D.; Kobiela, J.; Stefaniak, T.; Wozniak, A.; Narkiewicz, J.; Wozniak, M.; Limon, J.; Lipinska, B. Changes in expression of serine proteases HtrA1 and HtrA2 during estrogen-induced oxidative stress and nephrocarcinogenesis in male Syrian hamster (2008), Acta Biochim. Pol., 55, 9-19.
[Plun-Favreau 2008] Plun-Favreau, H.; Gandhi, S.; Wood-Kaczmar, A.; Deas, E.; Yao, Z.; Wood, N.W. What have PINK1 and HtrA2 genes told us about the role of mitochondria in Parkinsons disease? (2008), Ann. N. Y. Acad. Sci., 1147, 30-36.
[Bhuiyan 2008] Bhuiyan, M.S.; Fukunaga, K. Activation of HtrA2, a mitochondrial serine protease mediates apoptosis: current knowledge on HtrA2 mediated myocardial ischemia/reperfusion injury (2008), Cardiovasc. ther., 26, 224-232.
[Khan 2008] Khan, F.S.; Fujioka, M.; Datta, P.; Fernandes-Alnemri, T.; Jaynes, J.B.; Alnemri, E.S. The interaction of DIAP1 with dOmi/HtrA2 regulates cell death in Drosophila (2008), Cell Death Differ., 15, 1073-1083.
[Marabese 2008] Marabese, M.; Mazzoletti, M.; Vikhanskaya, F.; Broggini, M. HtrA2 enhances the apoptotic functions of p73 on bax (2008), Cell Death Differ., 15, 849-858.
[Tain 2009] Tain, L.S.; Chowdhury, R.B.; Tao, R.N.; Plun-Favreau, H.; Moisoi, N.; Martins, L.M.; Downward, J.; Whitworth, A.J.; Tapon, N. Drosophila HtrA2 is dispensable for apoptosis but acts downstream of PINK1 independently from Parkin (2009), Cell Death Differ., 16, 1118-1125.
[Moisoi 2009] Moisoi, N.; Klupsch, K.; Fedele, V.; East, P.; Sharma, S.; Renton, A.; Plun-Favreau, H.; Edwards, R.E.; Teismann, P.; Esposti, M.D.; Morrison, A.D.; Wood, N.W.; Downward, J.; Martins, L.M. Mitochondrial dysfunction triggered by loss of HtrA2 results in the activation of a brain-specific transcriptional stress response (2009), Cell Death Differ., 16, 449-464.
[Narkiewicz 2008] Narkiewicz, J.; Klasa-Mazurkiewicz, D.; Zurawa-Janicka, D.; Skorko-Glonek, J.; Emerich, J.; Lipinska, B. Changes in mRNA and protein levels of human HtrA1, HtrA2 and HtrA3 in ovarian cancer (2008), Clin. Biochem., 41, 561-569.
[Bhuiyan 2009] Bhuiyan, M.S.; Fukunaga, K. Mitochondrial serine protease HtrA2/Omi as a potential therapeutic target (2009), Curr. Drug Targets, 10, 372-383.
[Inagaki 2008] Inagaki, R.; Tagawa, K.; Qi, M.L.; Enokido, Y.; Ito, H.; Tamura, T.; Shimizu, S.; Oyanagi, K.; Arai, N.; Kanazawa, I.; Wanker, E.E.; Okazawa, H. Omi /HtrA2 is relevant to the selective vulnerability of striatal neurons in Huntingtons disease (2008), Eur. J. Neurosci., 28, 30-40.
[Simon-Sanchez 2008] Simon-Sanchez, J.; Singleton, A.B. Sequencing analysis of OMI/HTRA2 shows previously reported pathogenic mutations in neurologically normal controls (2008), Hum. Mol. Genet., 17, 1988-1993.
[Bogaerts 2008] Bogaerts, V.; Nuytemans, K.; Reumers, J.; Pals, P.; Engelborghs, S.; Pickut, B.; Corsmit, E.; Peeters, K.; Schymkowitz, J.; De Deyn, P.P.; Cras, P.; Rousseau, F.; Theuns, J.; Van Broeckhoven, C. Genetic variability in the mitochondrial serine protease HTRA2 contributes to risk for Parkinson disease (2008), Hum. Mutat., 29, 832-840.
[Han 2008] Han, C.; Nam, M.K.; Park, H.J.; Seong, Y.M.; Kang, S.; Rhim, H. Tunicamycin-induced ER stress upregulates the expression of mitochondrial HtrA2 and promotes apoptosis through the cytosolic release of HtrA2 (2008), J. Microbiol. Biotechnol., 18, 1197-1202.
[Yun 2008] Yun, J.; Cao, J.H.; Dodson, M.W.; Clark, I.E.; Kapahi, P.; Chowdhury, R.B.; Guo, M. Loss-of-function analysis suggests that Omi/HtrA2 is not an essential component of the PINK1/PARKIN pathway in vivo (2008), J. Neurosci., 28, 14500-14510.
[Chao 2008] Chao, J.R.; Parganas, E.; Boyd, K.; Hong, C.Y.; Opferman, J.T.; Ihle, J.N. Hax1-mediated processing of HtrA2 by Parl allows survival of lymphocytes and neurons (2008), Nature, 452, 98-102.
[Ross 2008] Ross, O.A.; Soto, A.I.; Vilarino-Gueell, C.; Heckman, M.G.; Diehl, N.N.; Hulihan, M.M.; Aasly, J.O.; Sando, S.; Gibson, J.M.; Lynch, T.; Krygowska-Wajs, A.; Opala, G.; Barcikowska, M.; Czyzewski, K.; Uitti, R.J.; Wszolek, Z.K.; Farrer, M.J. Genetic variation of Omi/HtrA2 and Parkinsons disease (2008), Parkinsonism Relat. Disord., 14, 539-543.
[McCormick 2008] McCormick, A.L.; Roback, L.; Mocarski, E.S. HtrA2/Omi terminates cytomegalovirus infection and is controlled by the viral mitochondrial inhibitor of apoptosis (vMIA) (2008), PLoS Pathog., 4, e1000063.
[Krick 2008] Krick, S.; Shi, S.; Ju, W.; Faul, C.; Tsai, S.Y.; Mundel, P.; Boettinger, E.P. Mpv17l protects against mitochondrial oxidative stress and apoptosis by activation of Omi/HtrA2 protease (2008), Proc. Natl. Acad. Sci. USA, 105, 14106-14111.
[Balakrishnan 2009] Balakrishnan, M.P.; Cilenti, L.; Mashak, Z.; Popat, P.; Alnemri, E.S.; Zervos, A.S. THAP5 is a human cardiac-specific inhibitor of cell cycle that is cleaved by the proapoptotic Omi/HtrA2 protease during cell death (2009), Am. J. Physiol. Heart Circ. Physiol., 297, H643-H653.
[Su 2009] Su, D.; Su, Z.; Wang, J.; Yang, S.; Ma, J. UCF-101, a novel Omi/HtrA2 inhibitor, protects against cerebral ischemia/reperfusion injury in rats (2009), Anat. Rec. (Hoboken), 292, 854-861.
[Park 2009] Park, H.M.; Kim, G.Y.; Nam, M.K.; Seong, G.H.; Han, C.; Chung, K.C.; Kang, S.; Rhim, H. The serine protease HtrA2/Omi cleaves Parkin and irreversibly inactivates its E3 ubiquitin ligase activity (2009), Biochem. Biophys. Res. Commun., 387, 537-542.
[Kieper 2010] Kieper, N.; Holmstroem, K.M.; Ciceri, D.; Fiesel, F.C.; Wolburg, H.; Ziviani, E.; Whitworth, A.J.; Martins, L.M.; Kahle, P.J.; Krueger, R. Modulation of mitochondrial function and morphology by interaction of Omi/HtrA2 with the mitochondrial fusion factor OPA1 (2010), Exp. Cell Res., 316, 1213-1224.
[Ding 2009] Ding, X.; Patel, M.; Shen, D.; Herzlich, A.A.; Cao, X.; Villasmil, R.; Klupsch, K.; Tuo, J.; Downward, J.; Chan, C.C. Enhanced HtrA2/Omi expression in oxidative injury to retinal pigment epithelial cells and murine models of neurodegeneration (2009), Invest. Ophthalmol. Vis. Sci., 50, 4957-4966.
[Kooistra 2009] Kooistra, J.; Milojevic, J.; Melacini, G.; Ortega, J. A new function of human HtrA2 as an amyloid-beta oligomerization inhibitor (2009), J. Alzheimers Dis., 17, 281-294.
[Wang 2009] Wang, C.Y.; Lin, Y.S.; Su, W.C.; Chen, C.L.; Lin, C.F. Glycogen synthase kinase-3 and Omi/HtrA2 induce annexin A2 cleavage followed by cell cycle inhibition and apoptosis (2009), Mol. Biol. Cell, 20, 4153-4161.
[Hartkamp 2010] Hartkamp, J.; Carpenter, B.; Roberts, S.G. The Wilms tumor suppressor protein WT1 is processed by the serine protease HtrA2/Omi (2010), Mol. Cell, 37, 159-171.
[Kawamoto 2010] Kawamoto, Y.; Ito, H.; Kobayashi, Y.; Suzuki, Y.; Akiguchi, I.; Fujimura, H.; Sakoda, S.; Kusaka, H.; Hirano, A.; Takahashi, R. HtrA2/Omi-immunoreactive intraneuronal inclusions in the anterior horn of patients with sporadic and SOD1 mutant amyotrophic lateral sclerosis (2010), Neuropathol. Appl. Neurobiol., 36, 331-344.
[Narkiewicz 2009] Narkiewicz, J.; Lapinska-Szumczyk, S.; Zurawa-Janicka, D.; Skorko-Glonek, J.; Emerich, J.; Lipinska, B. Expression of human HtrA1, HtrA2, HtrA3 and TGF-beta1 genes in primary endometrial cancer (2009), Oncol. Rep., 21, 1529-1537.
[Li 2010] Li, B.; Hu, Q.; Wang, H.; Man, N.; Ren, H.; Wen, L.; Nukina, N.; Fei, E.; Wang, G. Omi/HtrA2 is a positive regulator of autophagy that facilitates the degradation of mutant proteins involved in neurodegenerative diseases (2010), Cell Death Differ., 17, 1773-1784.
[Essafi 2010] Essafi, A.; Hastie, N.D. WT1 the oncogene: a tale of death and HtrA (2010), Mol. Cell, 37, 153-155.
[Liu 2010] Liu, Q.B.; Liu, L.L.; Lu, Y.M.; Tao, R.R.; Huang, J.Y.; Shioda, N.; Moriguchi, S.; Fukunaga, K.; Han, F.; Lou, Y.J. The induction of reactive oxygen species and loss of mitochondrial Omi/HtrA2 is associated with S-nitrosoglutathione-induced apoptosis in human endothelial cells (2010), Toxicol. Appl. Pharmacol., 244, 374-384.
[Park 2011] Park, D.W.; Nam, M.K.; Rhim, H. The serine protease HtrA2 cleaves UCH-L1 and inhibits its hydrolase activity: Implication in the UCH-L1-mediated cell death (2011), Biochem. Biophys. Res. Commun., 415, 24-29.
[Vande Walle 2010] Vande Walle, L.; Wirawan, E.; Lamkanfi, M.; Festjens, N.; Verspurten, J.; Saelens, X.; Vanden Berghe, T.; Vandenabeele, P. The mitochondrial serine protease HtrA2/Omi cleaves RIP1 during apoptosis of Ba/F3 cells induced by growth factor withdrawal (2010), Cell Res., 20, 421-433.
[Chien 2010] Chien, J. WT1 as a substrate of HtrA2: A potential pathway for therapeutic targeting by HtrA proteases (2010), Future Oncol., 6, 1233-1235.
[Wysocka 2015a] Wysocka, M.; Wojtysiak, A.; Okonska, M.; Gruba, N.; Jarzab, M.; Wenta, T.; Lipinska, B.; Grzywa, R.; Sienczyk, M.; Rolka, K.; Lesner, A. Design and synthesis of new substrates of HtrA2 protease (2015), Anal. Biochem., 475, 44-52.
[Sosna 2013] Sosna, J.; Voigt, S.; Mathieu, S.; Kabelitz, D.; Trad, A.; Janssen, O.; Meyer-Schwesinger, C.; Schuetze, S.; Adam, D. The proteases HtrA2/Omi and UCH-L1 regulate TNF-induced necroptosis (2013), Cell Commun. Signal., 11, 76.
[Zurawa-Janicka 2013] Zurawa-Janicka, D.; Jarzab, M.; Polit, A.; Skorko-Glonek, J.; Lesner, A.; Gitlin, A.; Gieldon, A.; Ciarkowski, J.; Glaza, P.; Lubomska, A.; Lipinska, B. Temperature-induced changes of HtrA2(Omi) protease activity and structure (2013), Cell Stress Chaperones, 18, 35-51.
[Luo 2012] Luo, F.; Wei, L.; Sun, C.; Chen, X.; Wang, T.; Li, Y.; Liu, Z.; Chen, Z.; Xu, P. HtrA2/Omi is involved in 6-OHDA-induced endoplasmic reticulum stress in SH-SY5Y cells (2012), J. Mol. Neurosci., 47, 120-127.
[Wysocka 2015b] Wysocka, M.; Wojtysiak, A.; Okonska, M.; Gruba, N.; Jarzab, M.; Wenta, T.; Lipinska, B.; Grzywa, R.; Sienczyk, M.; Rolka, K.; Lesner, A. Design and synthesis of new substrates of HtrA2 protease (2015), Anal. Biochem., 475, 44-52 .
[Merski 2017] Merski, M.; Moreira, C.; Abreu, R.M.; Ramos, M.J.; Fernandes, P.A.; Martins, L.M.; Pereira, P.J.B.; Macedo-Ribeiro, S. Molecular motion regulates the activity of the mitochondrial serine protease HtrA2 (2017), Cell Death Dis., 8, e3119 .
[Hu 2019] Hu, Y.; Bi, Y.; Yao, D.; Wang, P.; Li, Y. Omi/HtrA2 protease associated cell apoptosis participates in blood-brain barrier dysfunction (2019), Front. Mol. Neurosci., 12, 48 .
[Lucotte 2015] Lucotte, B.; Tajhizi, M.; Alkhatib, D.; Samuelsson, E.; Wiehager, B.; Schedin-Weiss, S.; Sundstrom, E.; Winblad, B.; Tjernberg, L.; Behbahani, H. Stress conditions increase vimentin cleavage by Omi/HtrA2 protease in human primary neurons and differentiated neuroblastoma cells (2015), Mol. Neurobiol., 52, 1077-1092 .
[Natu 2024] Natu, K.; Dutta, S.; Bose, K. cFLIP - An interacting partner and a novel substrate for pro-apoptotic serine protease HtrA2 (2024), Biochem. Biophys. Rep., 38, 101682.
[Parui 2022] Parui, A.L.; Singh, N.; Dutta, S.; Bose, K. Role of conserved regulatory loop residues in allosteric propagation of serine protease HtrA2 (2022), Biochem. Biophys. Res. Commun., 594, 63-68.
[Nam 2023] Nam, M.K.; Shin, H.A.; Yun, H.; Yoo, S.A.; Rhim, H. Delayed hair cycle in mnd2 mutant mice lacking HtrA2 serine protease activity (2023), Biochem. Biophys. Res. Commun., 641, 102-109.
[Chaganti 2019] Chaganti, L.K.; Dutta, S.; Kuppili, R.R.; Mandal, M.; Bose, K. Structural modeling and role of HAX-1 as a positive allosteric modulator of human serine protease HtrA2 (2019), Biochem. J., 476, 2965-2980.
[Kummari 2021] Kummari, R.; Dutta, S.; Patil, S.; Mudrale, S.P.; Bose, K. Elucidating the role of GRIM-19 as a substrate and allosteric activator of pro-apoptotic serine protease HtrA2 (2021), Biochem. J., 478, 1241-1259.
[Schmelter 2021] Schmelter, C.; Fomo, K.N.; Perumal, N.; Pfeiffer, N.; Grus, F.H. Regulation of the HTRA2 protease activity by an inhibitory antibody-derived peptide ligand and the influence on HTRA2-specific protein interaction networks in retinal tissues (2021), Biomedicines, 9, 1013.
[Hammer 2022] Hammer, L.; Levin-Salomon, V.; Yaeli-Slonim, N.; Weiss, M.; Dekel-Bird, N.P.; Olender, T.; Porat, Z.; Winograd-Katz, S.; Savidor, A.; Levin, Y.; Bialik, S.; Geiger, B.; Kimchi, A. A new function for the serine protease HtrA2 in controlling radiation-induced senescence in cancer cells (2022), Mol. Oncol., 16, 1365-1383.
[Singh 2022] Singh, S.; Datta, G.; Jain, S.; Thakur, V.; Arora, P.; Muneer, A.; Asad, M.; Ali, S.; Mohmmed, A. Dual role of an essential HtrA2/Omi protease in the human malaria parasite Maintenance of mitochondrial homeostasis and induction of apoptosis-like cell death under cellular stress (2022), PLoS Pathog., 18, e1010932.
[Chung 2020] Chung, H.J.; Jamal, M.A.H.M.; Hong, S.T. The function of bacterial HtrA is evolutionally conserved in mammalian HtrA2/Omi (2020), Sci. Rep., 10, 5284.